Reaction: 3-iodo-L-tyrosine [side 1] = 3-iodo-L-tyrosine [side 2]
Mass and charge balanced. Transport between compartments.

The same reaction in each source database:
- BiGG: 3-Iodo-L-tyrosine [model boundary] = 3-Iodo-L-tyrosine [extracellular]
- Rhea: 3-iodo-L-tyrosine(in) = 3-iodo-L-tyrosine(out)

Names: Exchange of 3-Iodo-L-Tyrosine

Source identifiers: BiGG EX_3ityr__L_e, Rhea 82883
MetaNetX MNXR156361
